WHAMM
Organism: Homo sapiens
Identifier: Q8TF30
Protein name: WASP homolog-associated protein with actin, membranes and microtubules

Regulation collected from pathway and interaction resources:
Signalling regulators without a cited paper, each activates WHAMM: CDC42 [KEGG]
AR (Androgen receptor) regulates transcription of WHAMM [HTRIdb; PMID 20610535]
FOXP3 (Forkhead box protein P3) regulates transcription of WHAMM [HTRIdb; PMID 20554955]

Intercellular roles and location: intracellular